LRRC23: innate immunity interactions
Curated in InnateDB. Organism: Homo sapiens.

- LRRC23 interacts with TGFB1 (physical association). anti bait coimmunoprecipitation, induced T-regulatory cell, peripheral blood, PMID 19651619